5-phospho-alpha-D-ribose 1-diphosphate biosynthesis in Janthinobacterium sp. (strain Marseille) (Minibacterium massiliensis)

Class: Metabolic intermediate biosynthesis

Sub-pathway: 5-phospho-alpha-D-ribose 1-diphosphate from D-ribose 5-phosphate (route II)
Step 3 of 3: Ribose 1,5-bisphosphate phosphokinase PhnN, gene phnN (mma_0151), UniProt A6SU94, EC 2.7.4.23
  alpha-D-ribose 1,5-bisphosphate + ATP = 5-phospho-alpha-D-ribose 1-diphosphate + ADP [RHEA:20109]
  Function: Catalyzes the phosphorylation of ribose 1,5-bisphosphate to 5-phospho-D-ribosyl alpha-1-diphosphate (PRPP).
